MNXR135863: Lysophospholipase L2 (2-acylglycerophosphotidate, n-C14:1)

Reaction: 2-tetradec-7-enoyl-sn-glycerol 3-phosphate (MNXM5490) + H2O (WATER) = sn-glycerol 3-phosphate (MNXM66) + tetradecenoic acid (MNXM83847)
Not balanced or not checked.
Compounds:
- 2-tetradec-7-enoyl-sn-glycerol 3-phosphate (MNXM5490; biggM:2tdec7eg3p)
- H2O (WATER; mnx:WATER), H2O, charge 0, SMILES [H]O[H]
- sn-glycerol 3-phosphate (MNXM66; chebi:57597), C3H7O6P, charge -2, SMILES O=P([O-])([O-])OC[C@H](O)CO
- tetradecenoic acid (MNXM83847; chebi:36004), CHO2*, charge 0, SMILES [*]C(=O)O
EC numbers: 3.1.1.5 (lysophospholipase)

The same reaction in each source database:
- ModelSEED rxn08819 (Lysophospholipase L2 (2-acylglycerophosphotidate, n-C14:1); LPLIPAL2A141): H2O + 2-tetradec-7-enoyl-sn-glycerol 3-phosphate = 2 H+ + Glycerol-3-phosphate + tetradecenoate
